EC 2.2.1.1: transketolase

Other names: glycoaldehyde transferase
Class: Transferases (EC 2.-.-.-) > Transferring aldehyde or ketonic groups (EC 2.2.-.-) > Transketolases and transaldolases (EC 2.2.1.-)
Reaction catalysed:
- D-sedoheptulose 7-phosphate + D-glyceraldehyde 3-phosphate = aldehydo-D-ribose 5-phosphate + D-xylulose 5-phosphate
Rhea reactions: D-sedoheptulose 7-phosphate + D-glyceraldehyde 3-phosphate = aldehydo-D-ribose 5-phosphate + D-xylulose 5-phosphate (RHEA:10508); D-erythrose 4-phosphate + D-xylulose 5-phosphate = beta-D-fructose 6-phosphate + D-glyceraldehyde 3-phosphate (RHEA:27626)
Comments:
- Wide specificity for both reactants, e.g. converts hydroxypyruvate and R-CHO into CO2 and R-CHOH-CO-CH2OH.
- The enzyme from the bacterium Alcaligenes faecalis shows high activity with D-erythrose 4-phosphate as acceptor.
Cofactors recorded on its proteins: thiamine diphosphate (83), Ca(2+) (82), Mg(2+) (81), Mn(2+) (81), Co(2+) (81)
Pathways recorded on its proteins:
- Carbohydrate degradation; pentose phosphate pathway (73)
- Carbohydrate biosynthesis; Calvin cycle (25)

Swiss-Prot proteins (83 in 62 organisms):
- Aliivibrio fischeri (strain ATCC 700601 / ES114) (Vibrio fischeri): tkt1 (Q5E7R1), tkt2 (Q5DZP0)
- Aquifex aeolicus (strain VF5): tkt (O67642)
- Arabidopsis thaliana (Mouse-ear cress): TKL-1 (Q8RWV0), TKL-2 (F4IW47)
- Bacillus subtilis (strain 168): tkt (P45694)
- Badhamia polycephala (Many-headed slime mold) (Physarum polycephalum): tkt (A6YB01)
- Bos taurus (Bovine): TKTL1 (Q2NL26), TKTL2 (Q2NKZ4), TKT (Q6B855)
- Buchnera aphidicola subsp. Acyrthosiphon pisum (strain APS) (Acyrthosiphon pisum symbiotic bacterium): tkt (P57195)
- Buchnera aphidicola subsp. Baizongia pistaciae (strain Bp): tkt (Q89AY2)
- Buchnera aphidicola subsp. Schizaphis graminum (strain Sg): tkt (Q8KA26)
- Candida albicans (Yeast): TKT1 (O94039)
- Cereibacter sphaeroides (Rhodobacter sphaeroides): tklB (P29277)
- Craterostigma plantagineum (Blue gem) (Torenia plantagineum): TKT7 (Q42677), TKT10 (Q42675), TKT3 (Q42676)
- Cupriavidus necator (strain ATCC 17699 / DSM 428 / KCTC 22496 / NCIMB 10442 / H16 / Stanier 337) (Ralstonia eutropha): cbbTC (P21725), cbbTP (P21726)
- Dictyostelium discoideum (Social amoeba): tkt-1 (Q556J0)
- Escherichia coli (strain K12): tktA (P27302), tktB (P33570)
- Geobacillus stearothermophilus (Bacillus stearothermophilus): tkt (A0A0I9QGZ2)
- Haemophilus influenzae (strain ATCC 51907 / DSM 11121 / KW20 / Rd): tktA (P43757)
- Halalkalibacterium halodurans (strain ATCC BAA-125 / DSM 18197 / FERM 7344 / JCM 9153 / C-125) (Bacillus halodurans): tkt (Q9KAD7)
- Homo sapiens (Human): TKTL1 (P51854), TKTL2 (Q9H0I9), TKT (P29401)
- Kluyveromyces lactis (strain ATCC 8585 / CBS 2359 / DSM 70799 / NBRC 1267 / NRRL Y-1140 / WM37) (Yeast) (Candida sphaerica): TKL1 (Q12630)
- Macaca fascicularis (Crab-eating macaque) (Cynomolgus monkey): TKTL1 (Q4R6M8), TKT (Q60HC7)
- Methanocaldococcus jannaschii (strain ATCC 43067 / DSM 2661 / JAL-1 / JCM 10045 / NBRC 100440) (Methanococcus jannaschii): MJ0679 (Q58092), MJ0681 (Q58094)
- Mus musculus (Mouse): Tktl1 (Q99MX0), Tktl2 (Q9D4D4), Tkt (P40142)
- Mycobacterium bovis (strain ATCC BAA-935 / AF2122/97): tkt (P59956)
- Mycobacterium leprae (strain TN): tkt (P46708)
- Mycobacterium tuberculosis (strain ATCC 25618 / H37Rv): tkt (P9WG25)
- Mycobacterium tuberculosis (strain CDC 1551 / Oshkosh): tkt (P9WG24)
- Mycoplasmoides genitalium (strain ATCC 33530 / DSM 19775 / NCTC 10195 / G37) (Mycoplasma genitalium): tkt (P47312)
- Mycoplasmoides pneumoniae (strain ATCC 29342 / M129 / Subtype 1) (Mycoplasma pneumoniae): tkt (P75611)
- Nostoc sp. (strain PCC 7120 / SAG 25.82 / UTEX 2576): tkt (Q8YRU9)
- Pan troglodytes (Chimpanzee): TKT (Q5R1W6)
- Pasteurella multocida (strain Pm70): tktA (P57927), tktB (P57958)
- Pongo abelii (Sumatran orangutan) (Pongo pygmaeus abelii): TKT (Q5R4C1)
- Populus euphratica (Euphrates poplar): P84540
- Rattus norvegicus (Rat): Tkt (P50137)
- Rhizobium meliloti (strain 1021) (Ensifer meliloti) (Sinorhizobium meliloti): cbbT (P58333)
- Rhodobacter capsulatus (Rhodopseudomonas capsulata): tktA (P0CZ16)
- Rhodobacter capsulatus (strain ATCC BAA-309 / NBRC 16581 / SB1003): tktA (D5AV94)
- Saccharomyces cerevisiae (strain ATCC 204508 / S288c) (Baker's yeast): TKL1 (P23254), TKL2 (P33315)
- Scheffersomyces stipitis (strain ATCC 58785 / CBS 6054 / NBRC 10063 / NRRL Y-11545) (Yeast) (Pichia stipitis): TKT (P34736)
- Schizosaccharomyces pombe (strain 972 / ATCC 24843) (Fission yeast): SPBC2G5.05 (Q9URM2)
- Sinorhizobium medicae (strain WSM419) (Ensifer medicae): cbbT (P56900)
- Solanum tuberosum (Potato): Q43848
- Spinacia oleracea (Spinach): O20250
- Staphylococcus aureus (strain COL): tkt (Q5HG77)
- Staphylococcus aureus (strain MRSA252): tkt (Q6GH64)
- Staphylococcus aureus (strain MSSA476): tkt (Q6G9L6)
- Staphylococcus aureus (strain MW2): tkt (P66963)
- Staphylococcus aureus (strain Mu50 / ATCC 700699): tkt (P66962)
- Staphylococcus aureus (strain N315): tkt (P99161)
- Staphylococcus epidermidis (strain ATCC 12228 / FDA PCI 1200): tkt (Q8CPC7)
- Staphylococcus epidermidis (strain ATCC 35984 / DSM 28319 / BCRC 17069 / CCUG 31568 / BM 3577 / RP62A): tkt (Q5HPJ9)
- Streptococcus pneumoniae serotype 4 (strain ATCC BAA-334 / TIGR4): tkt (P22976)
- Streptococcus pyogenes serotype M18 (strain MGAS8232): tkt (Q8NZX4)
- Streptococcus pyogenes serotype M6 (strain ATCC BAA-946 / MGAS10394): tkt (Q5XAK5)
- Treponema pallidum (strain DSM 117211 / Nichols): tkt (O83571)
- Vibrio cholerae serotype O1 (strain ATCC 39315 / El Tor Inaba N16961): tkt1 (Q9KUP2), tkt2 (Q9KLW7)
- Vibrio parahaemolyticus serotype O3:K6 (strain RIMD 2210633): tkt1 (Q87LK8), tkt2 (Q87GY4)
- Vibrio vulnificus (strain CMCP6): tkt1 (Q8DCA2), tkt2 (Q8D6H8)
- Vibrio vulnificus (strain YJ016): tkt1 (Q7MHK7), tkt2 (Q7MDD4)
- Xanthobacter flavus: tkt (P51010), cbbT (Q60103)
- Zea mays (Maize): Q7SIC9
